MNXR114290: L-threonine 3-dehydrogenase

Reaction: NADH + H(+) + 2-aminomalonate semialdehyde = L-serine + NAD(+)
Mass and charge balanced.
Compounds:
- NADH (MNXM10; chebi:57945), C21H27N7O14P2, charge -2, SMILES NC(=O)C1=CN([C@@H]2O[C@H](COP(=O)([O-])OP(=O)([O-])OC[C@H]3O[C@@H](N4C=NC5=C4N=CN=C5N)[C@H](O)[C@@H]3O)[C@@H](O)[C@H]2O)C=CC1
- H(+) (MNXM1; mnx:PROTON), H, charge 1, SMILES [H+]
- 2-aminomalonate semialdehyde (MNXM2124; chebi:77662), C3H5NO3, charge 0, SMILES [NH3+][C@@H](C=O)C(=O)[O-]
- L-serine (MNXM737787; chebi:33384), C3H7NO3, charge 0, SMILES [NH3+][C@@H](CO)C(=O)[O-]
- NAD(+) (MNXM8; chebi:57540), C21H26N7O14P2, charge -1, SMILES NC(=O)C1=CC=C[N+]([C@@H]2O[C@H](COP(=O)([O-])OP(=O)([O-])OC[C@H]3O[C@@H](N4C=NC5=C4N=CN=C5N)[C@H](O)[C@@H]3O)[C@@H](O)[C@H]2O)=C1
EC numbers: 1.1.1.103 (L-threonine 3-dehydrogenase); 1.1.1.291 (2-hydroxymethylglutarate dehydrogenase); 1.1.1.387 (L-serine 3-dehydrogenase (NAD(+)))

The same reaction in each source database:
- KEGG R10985: L-Serine + NAD+ <=> 2-Aminomalonate semialdehyde + NADH + H+
- MetaCyc RXN-16007: L-serine + NAD+ = 3-oxo-L-alanine + NADH + H+
- Rhea 43528: L-serine + NAD(+) = 2-aminomalonate semialdehyde + NADH + H(+)
- SABIO-RK 7234: NAD+ + L-Serine = NADH + H+ + L-2-Amino-3-oxopropionate
- ModelSEED rxn46591: NAD + L-Serine = NADH + H+ + 2-Aminomalonate semialdehyde
